EC 6.3.2.34: coenzyme F420-1:gamma-L-glutamate ligase

Reaction catalysed:
- oxidized coenzyme F420-1 + GTP + L-glutamate = oxidized coenzyme F420-2 + GDP + phosphate + H(+)
Comments:
- This protein catalyzes the successive addition of two glutamate residues to factor F420 (coenzyme F420) by two distinct and independent reactions.
- In the first reaction (EC 6.3.2.31) the enzyme attaches a glutamate via its alpha-amine group to F420-0.
- In the second reaction, which is described here, the enzyme catalyzes the addition of a second L-glutamate residue to the gamma-carboxyl of the first glutamate.
Class: Ligases (EC 6.-.-.-) > Forming carbon-nitrogen bonds (EC 6.3.-.-) > Acid--amino-acid ligases (peptide synthases) (EC 6.3.2.-)
Rhea reactions: oxidized coenzyme F420-1 + GTP + L-glutamate = oxidized coenzyme F420-2 + GDP + phosphate + H(+) (RHEA:30523)
Cofactors recorded on its proteins: Mg(2+) (29), Mn(2+) (29), K(+) (29)
Pathways recorded on its proteins:
- Cofactor biosynthesis; coenzyme F420 biosynthesis (29)

Swiss-Prot proteins (29 in 29 organisms):
- Archaeoglobus fulgidus (strain ATCC 49558 / DSM 4304 / JCM 9628 / NBRC 100126 / VC-16): cofE (O28028)
- Haloarcula marismortui (strain ATCC 43049 / DSM 3752 / JCM 8966 / VKM B-1809) (Halobacterium marismortui): cofE (Q5UZQ7)
- Halobacterium salinarum (strain ATCC 29341 / DSM 671 / R1): cofE (B0R870)
- Halobacterium salinarum (strain ATCC 700922 / JCM 11081 / NRC-1) (Halobacterium halobium): cofE (Q9HME1)
- Halorubrum lacusprofundi (strain ATCC 49239 / DSM 5036 / JCM 8891 / ACAM 34): cofE (B9LPH6)
- Kitasatospora aureofaciens (Streptomyces aureofaciens): fbiB (Q75UN0)
- Methanocaldococcus jannaschii (strain ATCC 43067 / DSM 2661 / JAL-1 / JCM 10045 / NBRC 100440) (Methanococcus jannaschii): cofE (Q58178)
- Methanococcus maripaludis (strain C6 / ATCC BAA-1332): cofE (A9AB07)
- Methanococcus maripaludis (strain C7 / ATCC BAA-1331): cofE (A6VFM8)
- Methanococcus maripaludis (strain DSM 14266 / JCM 13030 / NBRC 101832 / S2 / LL): cofE (Q6LYQ1)
- Methanopyrus kandleri (strain AV19 / DSM 6324 / JCM 9639 / NBRC 100938): cofE (Q8TWR1)
- Methanosarcina acetivorans (strain ATCC 35395 / DSM 2834 / JCM 12185 / C2A): cofE (Q8TUD3)
- Methanosarcina barkeri (strain Fusaro / DSM 804): cofE (Q46E62)
- Methanosarcina mazei (strain ATCC BAA-159 / DSM 3647 / Goe1 / Go1 / JCM 11833 / OCM 88) (Methanosarcina frisia): cofE (Q8PX01)
- Methanothermobacter thermautotrophicus (strain ATCC 29096 / DSM 1053 / JCM 10044 / NBRC 100330 / Delta H) (Methanobacterium thermoautotrophicum): cofE (O27098)
- Mycobacterium avium (strain 104): fbiB (A0QKC8)
- Mycobacterium bovis (strain ATCC BAA-935 / AF2122/97): fbiB (Q7TWV3)
- Mycobacterium bovis (strain BCG / Pasteur 1173P2): fbiB (A1KNR4)
- Mycobacterium bovis (strain BCG / Tokyo 172 / ATCC 35737 / TMC 1019): fbiB (C1AH36)
- Mycobacterium leprae (strain TN): fbiB (Q9CCK2)
- Mycobacterium tuberculosis (strain ATCC 25177 / H37Ra): fbiB (A5U7T6)
- Mycobacterium tuberculosis (strain ATCC 25618 / H37Rv): fbiB (P9WP79)
- Mycobacterium tuberculosis (strain CDC 1551 / Oshkosh): fbiB (P9WP78)
- Mycolicibacterium paratuberculosis (strain ATCC BAA-968 / K-10) (Mycobacterium paratuberculosis): fbiB (Q73UJ3)
- Mycolicibacterium smegmatis (strain ATCC 700084 / mc(2)155) (Mycobacterium smegmatis): fbiB (A0QTG1)
- Natronomonas pharaonis (strain ATCC 35678 / DSM 2160 / CIP 103997 / JCM 8858 / NBRC 14720 / NCIMB 2260 / Gabara) (Halobacterium pharaonis): cofE (Q3ITB6)
- Nocardia farcinica (strain IFM 10152): fbiB (Q5YQS0)
- Streptomyces avermitilis (strain ATCC 31267 / DSM 46492 / JCM 5070 / NBRC 14893 / NCIMB 12804 / NRRL 8165 / MA-4680): fbiB (Q82DE3)
- Streptomyces coelicolor (strain ATCC BAA-471 / A3(2) / M145): fbiB (Q9KZK8)
